RHEA:53784: beta-muricholate + deoxycholoyl-CoA = beta-muricholoyl-CoA + deoxycholate

Left side:
- beta-muricholate [β-muricholate]: CHEBI:134119; formula C24H39O5, charge -1; SMILES C[C@H](CCC(=O)[O-])[C@H]1CC[C@H]2[C@@H]3[C@@H](O)[C@@H](O)[C@@H]4C[C@H](O)CC[C@]4(C)[C@H]3CC[C@]12C
- deoxycholoyl-CoA [deoxycholoyl-CoA(4−)]: CHEBI:58810; formula C45H70N7O19P3S, charge -4; SMILES C[C@H](CCC(=O)SCCNC(=O)CCNC(=O)[C@H](O)C(C)(C)COP(=O)([O-])OP(=O)([O-])OC[C@H]1O[C@@H](n2cnc3c(N)ncnc32)[C@H](O)[C@@H]1OP(=O)([O-])[O-])[C@H]1CC[C@H]2[C@@H]3CC[C@@H]4C[C@H](O)CC[C@]4(C)[C@H]3C[C@H](O)[C@]12C
Right side:
- beta-muricholoyl-CoA [β-muricholoyl-CoA(4−)]: CHEBI:137668; formula C45H70N7O20P3S, charge -4; SMILES C[C@H](CCC(=O)SCCNC(=O)CCNC(=O)[C@H](O)C(C)(C)COP(=O)([O-])OP(=O)([O-])OC[C@H]1O[C@@H](n2cnc3c(N)ncnc32)[C@H](O)[C@@H]1OP(=O)([O-])[O-])[C@H]1CC[C@H]2[C@@H]3[C@@H](O)[C@@H](O)[C@@H]4C[C@H](O)CC[C@]4(C)[C@H]3CC[C@]12C
- deoxycholate: CHEBI:23614; formula C24H39O4, charge -1; SMILES C[C@H](CCC(=O)[O-])[C@H]1CC[C@H]2[C@@H]3CC[C@@H]4C[C@H](O)CC[C@]4(C)[C@H]3C[C@H](O)[C@]12C
Reaction SMILES (left to right): [H][C@@]12CC[C@]([H])([C@H](C)CCC(=O)[O-])[C@@]1(C)CC[C@]1([H])[C@@]3(C)CC[C@@H](O)C[C@@]3([H])[C@H](O)[C@H](O)[C@@]21[H].[H][C@]12CC[C@]3([H])[C@]([H])(C[C@H](O)[C@@]4(C)[C@@]3([H])CC[C@]4([H])[C@]([H])(C)CCC(=O)SCCNC(=O)CCNC(=O)[C@H](O)C(C)(C)COP(=O)([O-])OP(=O)([O-])OC[C@H]3O[C@@H](N4C=NC5=C4N=CN=C5N)[C@H](O)[C@@H]3OP(=O)([O-])[O-])[C@@]1(C)CC[C@@H](O)C2>>[H][C@]1([C@]([H])(C)CCC(=O)SCCNC(=O)CCNC(=O)[C@H](O)C(C)(C)COP(=O)([O-])OP(=O)([O-])OC[C@H]2O[C@@H](N3C=NC4=C3N=CN=C4N)[C@H](O)[C@@H]2OP(=O)([O-])[O-])CC[C@]2([H])[C@]1(C)CC[C@]1([H])[C@@]3(C)CC[C@@H](O)C[C@@]3([H])[C@H](O)[C@H](O)[C@@]21[H].[H][C@]12CC[C@]3([H])[C@]([H])(C[C@H](O)[C@@]4(C)[C@@]3([H])CC[C@]4([H])[C@H](C)CCC(=O)[O-])[C@@]1(C)CC[C@@H](O)C2
Status: approved, chemically balanced.

Enzymes curated in Swiss-Prot (1 proteins, 1 organisms):
- Clostridium scindens (strain JCM 10418 / VPI 12708): baiF, Bile acid CoA-transferase BaiF (P19413; physiological direction left-to-right; experimental; PMID:22021638)

Literature: PMID:22021638
